Natural Metabolites as Modulators of Sensing and Signaling Mechanisms: Unlocking Anti-Ovarian Cancer Potential
Natural Metabolites as Modulators of Sensing and Signaling Mechanisms: Unlocking Anti-Ovarian Cancer Potential. Megha Verma, et al. Biomedicines. 2025 Aug;13(8). PMC12383476, F14

Schematic representation of signaling pathways in the ovarian cancer microenvironment impinging on the response of tumor cells to morin

Text mining of the figure suggests these Homo sapiens genes: APC, CTNNB1, TSC2, TSC1, MST1, TCF4, STAT3, AXIN2, EIF4E, PIAS3
